Text mining of the figure suggests these Mus musculus genes: Fance, Fancf, fa

Caption: According to this model, early in the course of ovarian cancer, the FANCF gene is methylated, leading to chromosome instability. Chromosome instability allows for the inactivation of other tumor suppressor genes, by loss of heterozygosity (LOH), and the generation of new fusion oncogenes. The tumor is hypersensitive to cisplatin, but, after cisplatin exposure, the tumor reemerges as a cisplatin resistant tumor with unmethylated FANCF. Theoretically, an inhibitor of the FA/BRCA pathway may re-sensitize the relapsed tumor to cisplatin.
Paper: The Fanconi Anemia and Breast Cancer Susceptibility Pathways. D. Alan, et al. N Engl J Med. ;362(20):1909-1919. PMC3069698, F4
Pathway figure: The Fanconi Anemia and Breast Cancer Susceptibility Pathways
